A drug

[Properties]
* Formula: C12H17N3O4S. H2O
* Exact mass: 317.1045
* Mol weight: 317.36

[Efficacy]
* Antibacterial, Cell wall biosynthesis inhibitor

[Targets]
* penicillin binding protein

[Pathways of the targets]
* Peptidoglycan biosynthesis (ko00550)

[Class]
* Antibacterial
* DG01710  beta-Lactam antibiotic
* DG01713  Penicillin skeleton group
* DG01458  Carbapenem

This drug is Imipenem (USP).
KEGG drug D00206
Also called: Imipenem hydrate (JP19)

[Classification]
* Drug groups > Antibacterial > DG01710  beta-Lactam antibiotic > DG01713  Penicillin skeleton group > DG01458  Carbapenem > DG01212  Imipenem
* Antimicrobials > Antibacterials > Cell wall biosynthesis inhibitor, beta-lactam > Carbapenem
* Drugs listed in the Japanese Pharmacopoeia > Chemicals

[Comment]
* beta-Lactam, carbapenem
* Chemical structure group: DG01212
* Product (mixture): D00344<JP/US> D11621<JP/US>

[Cross-references]
* CAS: 74431-23-5
* PubChem: 7847274
* LigandBox: D00206
* J-GLOBAL: J245.506D
